MNXR180135: TR_met77_c_x

Reaction: (E)-5-hydroxyferulate [side 1] = (E)-5-hydroxyferulate [side 2]
Mass and charge balanced. Transport between compartments.
Compounds:
- (E)-5-hydroxyferulate (MNXM1369198; chebi:144381), C10H9O5, charge -1, SMILES COC1=C(O)C(O)=CC(/C=C/C(=O)[O-])=C1

The same reaction in each source database:
- ModelSEED rxn32302 (TR_met77_c_x): 5-Hydroxyferulate [inside] = 5-Hydroxyferulate [outside]
- ModelSEED rxn32304 (TR_met77_c_r): 5-Hydroxyferulate [inside] = 5-Hydroxyferulate [outside]
